ERCC2 (Homo sapiens): relations recorded in Comparative Toxicogenomics Database
This database curates links between chemicals and genes. Its gene-to-gene pairs are inferred by rule, often only because both genes are linked to the same chemical, so the cited papers may not show a direct effect.

ERCC2 has its expression controlled by MIR145 [PMID 29705342]; TP53 [PMID 36634904].
ERCC2 is affected by 1,10-phenanthroline [PMID 19502547]; 17beta-estradiol [PMID 16705744]; 4-hydroxynon-2-enal [PMID 12419474]; 8'-apo-beta,psi-caroten-8'-al [PMID 17034753]; Arsenic [PMID 11134558, 24473091, 32031413]; Arsenic Trioxide [PMID 22521957]; Butylparaben [PMID 17121429]; Gold [PMID 28433809]; Y-27632 [PMID 20878077]; acrolein [PMID 32699268]; all-trans-retinoic acid [PMID 23724009, 33167477]; alpha-pinene [PMID 32699268]; arecoline [PMID 17682004]; aristolochic acid A [PMID 33212167]; benzo[a]pyrene diol epoxide I [PMID 20382639]; beta-carotene [PMID 17034753]; bisphenol A [PMID 29275510, 32156529]; cadmium dichloride [PMID 12634122]; cisplatin [PMID 24865317, 27594783]; cobalt dichloride [PMID 19320972]; cyclosporin A [PMID 25562108]; dichromium trioxide [PMID 12634122]; doxorubicin [PMID 29803840, 36634904]; genistein [PMID 16705744]; ivermectin [PMID 32959892].
ERCC2 is affected by lead diacetate [PMID 12634122]; lead(0) [PMID 19921347]; methylarsonous acid [PMID 22108045]; methylparaben [PMID 17121429]; myristicin [PMID 24792648]; oxaliplatin [PMID 16773204]; ozone [PMID 32699268]; pesticide [PMID 28396702]; pinostrobin [PMID 37777166]; poly(ethylene imine) [PMID 28433809]; potassium dichromate [PMID 23718831]; quercitrin [PMID 25193878]; rotenone [PMID 29955902]; sodium arsenite [PMID 12634122, 12760830, 29705342]; thimerosal [PMID 27188386]; trichostatin A [PMID 32031413]; volatile organic compound [PMID 32699268].
ERCC2 is in a complex with CDK7 [PMID 8692841, 8692842, 9118947, 9852112, 14681455, 15220921 and 3 more].